TREH (Homo sapiens): relations recorded in KEGG
The pairs below are inferred automatically from reactions and complexes. Any citations are for those, not for the pair itself.

TREH catalyses a step that precedes the step catalysed by ALG5; B4GALT1; GANAB; GBA1; LCT; MOGS; UGCG.